L-histidine biosynthesis in Saccharomyces bayanus (Yeast) (Saccharomyces uvarum x Saccharomyces eubayanus)

Class: Amino-acid biosynthesis

Sub-pathway: L-histidine from 5-phospho-alpha-D-ribose 1-diphosphate
Step 2 of 9: Histidine biosynthesis trifunctional protein, gene HIS4, UniProt Q12670, EC 3.5.4.19, 3.6.1.31, 1.1.1.23
  1-(5-phospho-beta-D-ribosyl)-5'-AMP + H2O = 1-(5-phospho-beta-D-ribosyl)-5-[(5-phospho-beta-D-ribosylamino)methylideneamino]imidazole-4-carboxamide [RHEA:20049]
  1-(5-phospho-beta-D-ribosyl)-ATP + H2O = 1-(5-phospho-beta-D-ribosyl)-5'-AMP + diphosphate + H(+) [RHEA:22828]
  L-histidinol + 2 NAD(+) + H2O = L-histidine + 2 NADH + 3 H(+) [RHEA:20641]
  Cofactors: Zn(2+)
Step 3 of 9: Histidine biosynthesis trifunctional protein, gene HIS4, UniProt Q12670, EC 3.5.4.19, 3.6.1.31, 1.1.1.23
  1-(5-phospho-beta-D-ribosyl)-5'-AMP + H2O = 1-(5-phospho-beta-D-ribosyl)-5-[(5-phospho-beta-D-ribosylamino)methylideneamino]imidazole-4-carboxamide [RHEA:20049]
  1-(5-phospho-beta-D-ribosyl)-ATP + H2O = 1-(5-phospho-beta-D-ribosyl)-5'-AMP + diphosphate + H(+) [RHEA:22828]
  L-histidinol + 2 NAD(+) + H2O = L-histidine + 2 NADH + 3 H(+) [RHEA:20641]
  Cofactors: Zn(2+)
Step 9 of 9: Histidine biosynthesis trifunctional protein, gene HIS4, UniProt Q12670, EC 3.5.4.19, 3.6.1.31, 1.1.1.23
  1-(5-phospho-beta-D-ribosyl)-5'-AMP + H2O = 1-(5-phospho-beta-D-ribosyl)-5-[(5-phospho-beta-D-ribosylamino)methylideneamino]imidazole-4-carboxamide [RHEA:20049]
  1-(5-phospho-beta-D-ribosyl)-ATP + H2O = 1-(5-phospho-beta-D-ribosyl)-5'-AMP + diphosphate + H(+) [RHEA:22828]
  L-histidinol + 2 NAD(+) + H2O = L-histidine + 2 NADH + 3 H(+) [RHEA:20641]
  Cofactors: Zn(2+)
